# Farnesyl pyrophosphate synthase (ERG20, YJL167W, UniProt P08524); also called FPP synthase, FPS, Farnesyl diphosphate synthase, Dimethylallyltranstransferase, Geranyltranstransferase

Organism: Saccharomyces cerevisiae S288C
EC: 2.5.1.10, 2.5.1.1
Location: Cytoplasm
General function: Involved in isoprenoid biosynthetic process
Specific function: Catalyzes the sequential condensation of isopentenyl pyrophosphate with the allylic pyrophosphates, dimethylallyl pyrophosphate, and then with the resultant geranylpyrophosphate to the ultimate product farnesyl pyrophosphate

## Reactions
Dimethylallylpyrophosphate + Isopentenyl pyrophosphate => Geranyl-PP + Pyrophosphate
Geranyl-PP + Isopentenyl pyrophosphate => Farnesyl pyrophosphate + Pyrophosphate
Dimethylallylpyrophosphate + Isopentenyl pyrophosphate => Pyrophosphate + Geranyl-PP
Isopentenyl pyrophosphate + Dimethylallylpyrophosphate => Pyrophosphate + Geranyl-PP
Isopentenyl pyrophosphate + Geranyl-PP => Pyrophosphate + 2-trans,6-trans-farnesyl diphosphate

## Pathways
Cholesterol biosynthesis and metabolism CE(10:0) (PW002545); Cholesterol biosynthesis and metabolism CE(12:0) (PW002548); Cholesterol biosynthesis and metabolism CE(14:0) (PW002544); Cholesterol biosynthesis and metabolism CE(16:0) (PW002550); Cholesterol biosynthesis and metabolism CE(18:0) (PW002551); Terpenoid backbone biosynthesis (ec00900)

## Metabolites
Dimethylallylpyrophosphate; Isopentenyl pyrophosphate; Pyrophosphate; Farnesyl pyrophosphate; Geranyl-PP; 2-trans,6-trans-farnesyl diphosphate; geranyl diphosphate

## Gene Ontology
Process: isoprenoid metabolic process; isoprenoid biosynthetic process; metabolic process; primary metabolic process; lipid metabolic process; cellular lipid metabolic process

## References
PMID 2681213, PMID 8641269, PMID 3036507, PMID 8096487